Automatic matches of the figure's words to Homo sapiens gene names (unchecked): ACTA1, ACTC1, ACTB, ACTG2, ACTA2, ACTG1

Caption: Rho1 regulators and effectors. Rho1 localization and activity are regulated through the cell cycle and in response to cell wall stress by cell-surface sensors, a family of GEFs (Rom1, Rom2, and Tus1), and a set of GAPs (Bem2, Sac7, Lrg1, and Bag7). Six known Rho1 effectors control cell wall biogenesis through polymer synthesis, polarization of the actin cytoskeleton, directed secretion, and transcription.
Paper: Regulation of Cell Wall Biogenesis in Saccharomyces cerevisiae: The Cell Wall Integrity Signaling Pathway. David E. Levin. Genetics. 2011 Dec;189(4):1145-1175. PMC3241422, F3
Pathway figure: Rho1 regulators and effectors
